MNXR121229: methionyl aminopeptidase

Reaction: N-terminal L-methionyl-L-threonine residue + H2O = L-threonyl group + L-methionine
Not balanced or not checked.
Compounds:
- N-terminal L-methionyl-L-threonine residue (MNXM163492; chebi:133405), C9H18N2O3S*, charge 1, SMILES [*]C(=O)[C@@H](NC(=O)[C@@H]([NH3+])CCSC)[C@@H](C)O
- H2O (WATER; mnx:WATER), H2O, charge 0, SMILES [H]O[H]
- L-threonyl group (MNXM59560; chebi:32823), C4H8NO2*, charge 0, SMILES [*]C(=O)[C@@H](N)[C@@H](C)O
- L-methionine (MNXM738804; chebi:57844), C5H11NO2S, charge 0, SMILES CSCC[C@H]([NH3+])C(=O)[O-]
EC numbers: 3.4.11.18 (methionyl aminopeptidase)

The same reaction in each source database:
- MetaCyc RXN-17877: an N-terminal-L-methionyl-L-threonyl-[protein] + H2O => an N-terminal L-threonyl-[protein] + L-methionine
- ModelSEED rxn47052: H2O + L-methionyl-L-threonyl-Protein = L-Methionine + Protein-N-terminal-L-threonine
